Category: Bromodomain and WD repeat domain containing
Organism: Homo sapiens
Source: HGNC, mainclass

Members (3):
BRWD1, BRWD3, PHIP